MAPKAPK5 (mitogen-activated protein kinase-activated protein kinase 5)
Signalling relations curated in SPIKE. Organism: Homo sapiens.

Upstream: MAPK14 activates (+) MAPKAPK5 by phosphorylation [New 1998, PMID 9628874]
Downstream: MAPKAPK5 activates (+) TP53 by phosphorylation [Sun 2007, PMID 17254968] [Karnoub 2008, PMID 18568040]
Interacts with: MBP (IP) [PMID 16713569]; MAPK6 (Y2H) [PMID 20936779]; TP53 (Y2H) [PMID 17145710]; MAPK14 (Y2H) [PMID 20936779]